Reaction: Apigenin <=> Naringenin
KEGG reaction R13066

Equation
Apigenin <=> Naringenin

Compounds
- Naringenin (C00509, C15H12O5)
- Apigenin (C01477, C15H10O5)

Substrate-product pairs
- Naringenin / Apigenin (RC00717)

Pathways
- Degradation of flavonoids (map00946)
- Metabolic pathways (map01100)

Modules
- Flavone degradation, luteolin/apigenin => DHCA/phloretate (M00967)

Orthologs
- flavone/flavonol reductase (flr, K26176)

Comment
- flavone/flavonol reductase
- unclear reaction

References
- Yang G et al. Discovery of an ene-reductase for initiating flavone and flavonol catabolism in gut bacteria. Nat Commun 12:790 (2021) PMID:33542233
